Flavonol 3-O-D-galactoside
KEGG compound C03502

[Properties]
Formula: C21H20O8
Exact mass: 400.1158
Mol weight: 400.3787

[Classification]
Glycosides > O-glycosides > Flavonoid glycosides > Flavones and flavonols

[Comment]
Generic compound in reaction hierarchy

[Cross-references]
PubChem: 6314
ChEBI: 28183 38404
NIKKAJI: J2.742.724C
